Curated chemical-gene interactions, Comparative Toxicogenomics Database
Organism: organism not stated

Interactions in context:
- [the compound co-treated with Benzo(a)pyrene] results in increased mutagenesis of HPRT1 gene (PMID 15331132)

Compound: 2-hydroxychavicol (MeSH C051268)
